# HexR regulon

Organism: Pseudomonas stutzeri A1501
Source: RegPrecise 3
Regulator type: Transcription factor
Regulation mode: repressor (activator)
Size: 12 genes in 4 operons
Method: comparative genomics reconstruction; positions are relative to the first gene's start codon

Regulated operons:
Operon edd-glk-gltR-gltS
  Site: tgGTTGT-(6)-ACAAaAT at -38 (score 6.8)
  edd (PST_2444): Phosphogluconate dehydratase (EC 4.2.1.12)
  glk (PST_2443): Glucokinase (EC 2.7.1.2)
  gltR (PST_2442): DNA-binding response regulator GltR, controls specific porins for the entry of glucose
  gltS (PST_2441): Integral membrane sensor signal transduction histidine kinase (EC 2.7.13.3), glucose catabolism cluster
Operon edd-glk
  Site: TTGTTAT-(4)-ACTACAA at -31 (score 6.6)
  edd (PST_3500): Phosphogluconate dehydratase (EC 4.2.1.12)
  glk (PST_3499): Glucokinase (EC 2.7.1.2)
Operon hexR
  Site: ATGTAGT-(7)-ACAACAT at -178 (score 7.8)
  hexR (PST_3498): Central carbohydrate metabolism transcription regulator HexR, RpiR family
Operon zwf-pgl-eda-gapN-PST_3493
  Site: ATGTTGT-(7)-ACTACAT at -85 (score 7.8)
  zwf (PST_3497): Glucose-6-phosphate 1-dehydrogenase (EC 1.1.1.49)
  pgl (PST_3496): 6-phosphogluconolactonase (EC 3.1.1.31), eukaryotic type
  eda (PST_3495): 4-Hydroxy-2-oxoglutarate aldolase (EC 4.1.3.16) / 2-dehydro-3-deoxyphosphogluconate aldolase (EC 4.1.2.14)
  gapN (PST_3494): NADP-dependent glyceraldehyde-3-phosphate dehydrogenase (EC 1.2.1.9)
  PST_3493: Aldo/keto reductase

Biological process: Central carbohydrate metabolism
Effector: 2-keto-3-deoxy-6-phosphogluconate
Regulator family: RpiR
Regulator locus tag: PST_3498
Regulog: HexR - Pseudomonadaceae
